Receptor: Gpr142
Organism: Mus musculus
Protein name: G protein-coupled receptor 142

Ligands in cell-cell communication lists:
1. Insl5 (Insulin-like peptide INSL5): listed by ConnectomeDB2025; inferred from the human pair; PMID 15525639
2. L-Phenylalanine: listed by MEBOCOST; metabolite receptor; PMID 27322810
3. L-Tryptophan: listed by MEBOCOST; metabolite receptor; PMID 27322810